Cowpea Kinome: Genomic and Transcriptomic Analysis Under Biotic and Abiotic Stresses
The Cowpea Kinome: Genomic and Transcriptomic Analysis Under Biotic and Abiotic Stresses. José Ribamar Costa Ferreira-Neto, et al. Front Plant Sci. 2021;12:667013. PMC8238008, F10

Biological process enriched for T150 up-regulated VuPKs showing the interaction network (colored lines) of the associated elements (proteins). The colored dots (green, black, and red) in the protein Uniprot ID correspond to the fold-change log (log2FC) found in the present study and are according to the presented scale. The colors of the lines are associated with the colors of the central nodes that contain the abbreviation of the enriched biological process. Different colored lines connected to a given protein (colored dots—red, black, or green) indicate that this protein participates in different enriched processes. Central nodes with the border highlighted in black represent GO terms associated with the biotic stress response. T150, ‘RD150 vs. Cont.150’; GO terms enriched (AS, abscisic acid-activated signaling pathway; BS, brassinosteroid mediated signaling pathway; CA, cold acclimation; DR, defense response; DB, defense response to bacterium; DO, defense response to oomycetes; DBS, detection of brassinosteroid stimulus; IR, innate immune response; PA, positive regulation of abscisic acid-activated signaling pathway; RDB, regulation of defense response to bacterium; RC, response to cold; RO, response to osmotic stress; RS, response to salt stress; RD, root dehydration; Cont., control). Adapted from NeVOmics tool output.
